Pathway figure: Diversity of Neofusicoccum parvum for the Production of the Phytotoxic Metabolites (-)-Terremutin and (R)-Mellein
Paper: Diversity of Neofusicoccum parvum for the Production of the Phytotoxic Metabolites (-)-Terremutin and (R)-Mellein. Patricia Trotel-Aziz, et al. J Fungi (Basel). 2022 Mar;8(3):319. PMC8948911, F7

Caption: N. parvum genomic locus for mellein synthase gene. The genome sequence of N. parvum isolate Np-UCR-NP2-v3 [] was analyzed with Antismash []. The contig (KB916367.1) carries a gene (Np-UCR-NP2_6207.2) encoding a PKS with 95% similarities with the mellein synthase from P. nodorum (A), []. The biosynthetic pathway for mellein is outlined in (B).
